Pathway figure: Development of chimeric peptides to facilitate the neutralisation of lipopolysaccharides during bactericidal targeting of multidrug-resistant Escherichia coli
Paper: Development of chimeric peptides to facilitate the neutralisation of lipopolysaccharides during bactericidal targeting of multidrug-resistant Escherichia coli. Zhenlong Wang, et al. Commun Biol. 2020;3:41. PMC6978316, F8
Candidate Homo sapiens genes, from OCR of the figure and alias matching: ALPI, ALPP, CD47, IAPP, MAGT1, IRF6, LBP, EHHADH, RPSA, MTCO2P12, CD14, NDUFA2, TNF, RELA, SYT1, GORASP1, WNK1, NFKBIA, NFKB1, RELB, REL, NFKB2

Caption: Dual-functional A6 and G6 can directly kill E. coli either by disruption of cell membranes or internal biomacromolecules (1), directly bind to LPS or macrophages (2), which may be compete with LPS for binding to the TLR signaling complex (3), suppress NF-κβ translocation into the nucleus (4), regulate the inflammatory cytokines by the MAPK pathway (5), improve the IAP levels in the duodenum of mice and thus indirectly dephosphorylate LPS (6) and relieve its toxicity,. Images of LBP, cytokines, CD14, MD2, TLR4, and membrane proteins, partial cell membranes, cell membranes, and nucleic acids were from SMART—Servier Medical ART (http://smart.servier.com/), which is licensed under a Creative Commons Attribution 3.0 International License (https://creativecommons.org/licenses/by/3.0/).
